mycolate biosynthesis

Source: MetaCyc pathway diagram

Processes:
1. malonyl-CoA + H+ + a stearoyl-[acp] => a 3-oxoicosanoyl-[acp] + coenzyme A + CO2
   catalysed by: Fas
2. H+ + a 3-oxoicosanoyl-[acp] + NADPH => a (3R)-3-hydroxyicosanoyl-[acp] + NADP+
   catalysed by: Fas
3. a (3R)-3-hydroxyicosanoyl-[acp] => H2O + a (2E)-icos-2-enoyl-[acp]
   catalysed by: Fas
4. NADH + H+ + a (2E)-icos-2-enoyl-[acp] => NAD+ + an arachidoyl-[acp]
   catalysed by: Fas
5. malonyl-CoA + H+ + an arachidoyl-[acp] => a 3-oxodocosanoyl-[acp] + CO2 + coenzyme A
   catalysed by: Fas
6. a 3-oxodocosanoyl-[acp] + NADPH + H+ => a (3R)-3-hydroxydocosanoyl-[acp] + NADP+
   catalysed by: Fas
7. a (3R)-3-hydroxydocosanoyl-[acp] => a (2E)-docos-2-enoyl-[acp] + H2O
   catalysed by: hadAB (HadA, HadB); Fas
8. a (2E)-docos-2-enoyl-[acp] => a (3Z)-docos-3-enoyl-[acp]
   catalysed by: EchA11; EchA10
9. a (3Z)-docos-3-enoyl-[acp] + a malonyl-[acp] + H+ => CO2 + a (5Z)-3-oxotetracos-5-enoyl-[acp] + acyl-carrier protein
   catalysed by: KasA
10. a (5Z)-3-oxotetracos-5-enoyl-[acp] + H+ + NADPH => NADP+ + a (3R,5Z)-3-hydroxytetracos-5-enoyl-[acp]
   catalysed by: FabG1
11. a (3R,5Z)-3-hydroxytetracos-5-enoyl-[acp] => H2O + a (2E,5Z)-tetracosa-2,5-dienoyl-[acp]
   catalysed by: hadAB (HadA, HadB)
12. H+ + NADH + a (2E,5Z)-tetracosa-2,5-dienoyl-[acp] => a (5Z)-tetracos-5-enoyl-[acp] + NAD+
   catalysed by: InhA
13. H+ + a (5Z)-tetracos-5-enoyl-[acp] + a malonyl-[acp] => a (7Z)-3-oxohexacos-7-enoyl-[acp] + CO2 + acyl-carrier protein
   catalysed by: KasA
14. NADPH + H+ + a (7Z)-3-oxohexacos-7-enoyl-[acp] => NADP+ + a (3R,7Z)-3-hydroxyhexacos-7-enoyl-[acp]
   catalysed by: FabG1
15. a (3R,7Z)-3-hydroxyhexacos-7-enoyl-[acp] => H2O + a (2E,7Z)-hexacosa-2,7-dienoyl-[acp]
   catalysed by: hadAB (HadA, HadB)
16. H+ + NADH + a (2E,7Z)-hexacosa-2,7-dienoyl-[acp] => a (7Z)-hexacos-7-enoyl-[acp] + NAD+
   catalysed by: InhA
17. H+ + a (7Z)-hexacos-7-enoyl-[acp] + a malonyl-[acp] => a (9Z)-3-oxooctacos-9-enoyl-[acp] + acyl-carrier protein + CO2
   catalysed by: KasA
18. NADPH + a (9Z)-3-oxooctacos-9-enoyl-[acp] + H+ => NADP+ + a cis-delta9-3-hydroxyC28:1-[acp]
   catalysed by: FabG1
19. a cis-delta9-3-hydroxyC28:1-[acp] => H2O + a trans-delta2-cis-delta9-C28:2-[acp]
   catalysed by: hadAB (HadA, HadB)
20. H+ + NADH + a trans-delta2-cis-delta9-C28:2-[acp] => a cis-delta9-C28:1-[acp] + NAD+
   catalysed by: InhA
21. a malonyl-[acp] + a cis-delta9-C28:1-[acp] + H+ => acyl-carrier protein + a cis-delta11-3-oxo-C30:1-[acp] + CO2
   catalysed by: KasA
22. NADPH + H+ + a cis-delta11-3-oxo-C30:1-[acp] => NADP+ + a cis-delta11-3-hydroxyC30:1-[acp]
   catalysed by: FabG1
23. a cis-delta11-3-hydroxyC30:1-[acp] => a trans-delta2-cis-delta11-C30:2-[acp] + H2O
   catalysed by: hadAB (HadA, HadB)
24. H+ + NADH + a trans-delta2-cis-delta11-C30:2-[acp] => a cis-delta11-C30:1-[acp] + NAD+
   catalysed by: InhA
25. a cis-delta11-C30:1-[acp] + H+ + a malonyl-[acp] => a cis-delta13-3-oxo-C32:1-[acp] + acyl-carrier protein + CO2
   catalysed by: KasA
26. H+ + NADPH + a cis-delta13-3-oxo-C32:1-[acp] => NADP+ + a cis-delta13-3-hydroxyC32:1-[acp]
   catalysed by: FabG1
27. a cis-delta13-3-hydroxyC32:1-[acp] => a trans-delta2-cis-delta13-C32:2-[acp] + H2O
   catalysed by: hadAB (HadA, HadB)
28. a trans-delta2-cis-delta13-C32:2-[acp] + H+ + NADH => NAD+ + a cis-delta13-C32:1-[acp]
   catalysed by: InhA
29. a cis-delta13-C32:1-[acp] + H+ + a malonyl-[acp] => CO2 + a cis-delta15-3-oxo-C34:1-[acp] + acyl-carrier protein
   catalysed by: KasA
30. NADPH + a cis-delta15-3-oxo-C34:1-[acp] + H+ => a cis-delta15-3-hydroxyC34:1-[acp] + NADP+
   catalysed by: FabG1
31. a cis-delta15-3-hydroxyC34:1-[acp] => H2O + a trans-delta2-cis-delta15-C34:2-[acp]
   catalysed by: hadAB (HadA, HadB)
32. a trans-delta2-cis-delta15-C34:2-[acp] + H+ + NADH => NAD+ + a cis-delta15-C34:1-[acp]
   catalysed by: InhA
33. H+ + a malonyl-[acp] + a cis-delta15-C34:1-[acp] => a cis-delta17-3-oxo-C36:1-[acp] + CO2 + acyl-carrier protein
   catalysed by: KasA
34. a cis-delta17-3-oxo-C36:1-[acp] + H+ + NADPH => a cis-delta17-3-hydroxyC36:1-[acp] + NADP+
   catalysed by: FabG1
35. a cis-delta17-3-hydroxyC36:1-[acp] => a trans-delta2-cis-delta17-C36:2-[acp] + H2O
   catalysed by: hadAB (HadA, HadB)
36. a trans-delta2-cis-delta17-C36:2-[acp] + H+ + NADH => a cis-delta17-C36:1-[acp] + NAD+
   catalysed by: InhA
37. a cis-delta17-C36:1-[acp] + a malonyl-[acp] + H+ => acyl-carrier protein + a cis-delta19-3-oxo-C38:1-[acp] + CO2
   catalysed by: KasA
38. NADPH + H+ + a cis-delta19-3-oxo-C38:1-[acp] => a cis-delta19-3-hydroxyC38:1-[acp] + NADP+
   catalysed by: FabG1
39. a cis-delta19-3-hydroxyC38:1-[acp] => H2O + a trans-delta2-cis-delta19-C38:2-[acp]
   catalysed by: hadAB (HadA, HadB)
40. NADH + H+ + a trans-delta2-cis-delta19-C38:2-[acp] => a cis-delta19-C38:1-[acp] + NAD+
   catalysed by: InhA
41. H+ + a cis-delta19-C38:1-[acp] + a malonyl-[acp] => a cis-delta21-3-oxo-C40:1-[acp] + CO2 + acyl-carrier protein
   catalysed by: KasA
42. NADPH + a cis-delta21-3-oxo-C40:1-[acp] + H+ => a cis-delta21-3-hydroxyC40:1-[acp] + NADP+
   catalysed by: FabG1
43. a cis-delta21-3-hydroxyC40:1-[acp] => H2O + a trans-delta2-cis-delta21-C40:2-[acp]
   catalysed by: hadAB (HadA, HadB)
44. a trans-delta2-cis-delta21-C40:2-[acp] => a cis,cis-delta3,21-C40:2-[acp]
   catalysed by: EchA10; EchA11
45. a malonyl-[acp] + a cis,cis-delta3,21-C40:2-[acp] + H+ => a cis,cis-delta5,23-3-oxo-C42:2-[acp] + acyl-carrier protein + CO2
   catalysed by: KasB
46. a cis,cis-delta5,23-3-oxo-C42:2-[acp] + H+ + NADPH => NADP+ + a cis,cis-delta5,23-3-hydroxyC42:2-[acp]
   catalysed by: FabG1
47. a cis,cis-delta5,23-3-hydroxyC42:2-[acp] => H2O + a trans-delta2-cis,cis-delta5,23-C42:3-[acp]
   catalysed by: hadAB (HadA, HadB)
48. NADH + a trans-delta2-cis,cis-delta5,23-C42:3-[acp] + H+ => NAD+ + a cis,cis-delta5,23-C42:2-[acp]
   catalysed by: InhA
49. a malonyl-[acp] + H+ + a cis,cis-delta5,23-C42:2-[acp] => CO2 + a cis,cis-delta7,25-3-oxo-C44:2-[acp] + acyl-carrier protein
   catalysed by: KasB
50. H+ + a cis,cis-delta7,25-3-oxo-C44:2-[acp] + NADPH => a cis,cis-delta7,25-3-hydroxyC44:2-[acp] + NADP+
   catalysed by: FabG1
51. a cis,cis-delta7,25-3-hydroxyC44:2-[acp] => H2O + a trans-delta2-cis,cis-delta7,25-C44:3-[acp]
   catalysed by: hadAB (HadA, HadB)
52. H+ + NADH + a trans-delta2-cis,cis-delta7,25-C44:3-[acp] => a cis,cis-delta7,25-C44:2-[acp] + NAD+
   catalysed by: InhA
53. H+ + a cis,cis-delta7,25-C44:2-[acp] + a malonyl-[acp] => acyl-carrier protein + CO2 + a cis,cis-delta9,27-3-oxo-C46:2-[acp]
   catalysed by: KasB
54. H+ + a cis,cis-delta9,27-3-oxo-C46:2-[acp] + NADPH => NADP+ + a cis,cis-delta9,27-3-hydroxyC46:2-[acp]
   catalysed by: FabG1
55. a cis,cis-delta9,27-3-hydroxyC46:2-[acp] => a trans-delta2-cis,cis-delta9,27-C46:3-[acp] + H2O
   catalysed by: hadBC (HadC, HadB)
56. H+ + NADH + a trans-delta2-cis,cis-delta9,27-C46:3-[acp] => NAD+ + a cis,cis-delta9,27-C46:2-[acp]
   catalysed by: InhA
57. a cis,cis-delta9,27-C46:2-[acp] + H+ + a malonyl-[acp] => a cis,cis-delta11,29-3-oxo-C48:2-[acp] + CO2 + acyl-carrier protein
   catalysed by: KasB
58. a cis,cis-delta11,29-3-oxo-C48:2-[acp] + H+ + NADPH => a cis,cis-delta11,29-3-hydroxy C48:2-[acp] + NADP+
   catalysed by: FabG1
59. a cis,cis-delta11,29-3-hydroxy C48:2-[acp] => H2O + a trans-delta2-cis,cis-delta11,29-C48:3-[acp]
   catalysed by: hadBC (HadC, HadB)
60. H+ + NADH + a trans-delta2-cis,cis-delta11,29-C48:3-[acp] => NAD+ + a cis,cis-delta11,29-C48:2-[acp]
   catalysed by: InhA
61. a cis,cis-delta11,29-C48:2-[acp] + a malonyl-[acp] + H+ => acyl-carrier protein + CO2 + a cis,cis-delta13,31-3-oxo-C50:2-[acp]
   catalysed by: KasB
62. NADPH + H+ + a cis,cis-delta13,31-3-oxo-C50:2-[acp] => NADP+ + a cis,cis-delta13,31-3-hydroxy C50:2-[acp]
   catalysed by: FabG1
63. a cis,cis-delta13,31-3-hydroxy C50:2-[acp] => a trans-delta2-cis,cis-delta13,31-C50:3-[acp] + H2O
   catalysed by: hadBC (HadC, HadB)
64. H+ + NADH + a trans-delta2-cis,cis-delta13,31-C50:3-[acp] => a cis,cis-delta13,31-C50:2-[acp] + NAD+
   catalysed by: InhA
65. a cis,cis-delta13,31-C50:2-[acp] + a malonyl-[acp] + H+ => a cis,cis-delta15,33-3-oxo-C52:2-[acp] + CO2 + acyl-carrier protein
   catalysed by: KasB
66. a cis,cis-delta15,33-3-oxo-C52:2-[acp] + NADPH + H+ => NADP+ + a cis,cis-delta15,33-3-hydroxy C52:2-[acp]
   catalysed by: FabG1
67. a cis,cis-delta15,33-3-hydroxy C52:2-[acp] => H2O + a trans-delta2-cis,cis-delta15,33-C52:3-[acp]
   catalysed by: hadBC (HadC, HadB)
68. a trans-delta2-cis,cis-delta15,33-C52:3-[acp] + NADH + H+ => a cis,cis-delta15,33-C52:2-[acp] + NAD+
   catalysed by: InhA
69. H+ + a malonyl-[acp] + a cis,cis-delta15,33-C52:2-[acp] => acyl-carrier protein + a cis,cis-delta17,35-3-oxo-C54:2-[acp] + CO2
   catalysed by: KasB
70. a cis,cis-delta17,35-3-oxo-C54:2-[acp] + NADPH + H+ => a cis,cis-delta17,35-3-hydroxyC54:2-[acp] + NADP+
   catalysed by: FabG1
71. a cis,cis-delta17,35-3-hydroxyC54:2-[acp] => a trans-delta2-cis,cis-delta17,35-C54:3-[acp] + H2O
   catalysed by: hadBC (HadC, HadB)
72. H+ + NADH + a trans-delta2-cis,cis-delta17,35-C54:3-[acp] => NAD+ + a cis,cis-delta17,35-C54:2-[acp]
   catalysed by: InhA
73. H+ + a malonyl-[acp] + a cis,cis-delta17,35-C54:2-[acp] => a cis,cis-delta19,37-3-oxo-C56:2-[acp] + acyl-carrier protein + CO2
   catalysed by: KasB
74. a cis,cis-delta19,37-3-oxo-C56:2-[acp] + H+ + NADPH => NADP+ + a cis,cis-delta19,37-3-hydroxy-C56:2-[acp]
   catalysed by: FabG1
75. a cis,cis-delta19,37-3-hydroxy-C56:2-[acp] => H2O + a trans-delta2-cis,cis-delta19,37-C56:3-[acp]
   catalysed by: hadBC (HadC, HadB)
76. H+ + NADH + a trans-delta2-cis,cis-delta19,37-C56:3-[acp] => a cis,cis-delta19-37-C56:2-[acp] + NAD+
   catalysed by: InhA
77. H2O + SAM + a cis,cis-delta19-37-C56:2-[acp] => SAH + H+ + a cis-delta19-37-hydroxy-38-methyl-C57:1-[acp]
   catalysed by: MmaA4
78. a cis-delta19-37-hydroxy-38-methyl-C57:1-[acp] + SAM => H+ + SAH + a trans-delta18-37-hydroxy-20,38-dimethyl-C58:1-[acp]
   catalysed by: MmaA1
79. SAM + a trans-delta18-37-hydroxy-20,38-dimethyl-C58:1-[acp] => a trans-delta18-37-methoxy-20,38-dimethyl-C58:1-[acp] + H+ + SAH
   catalysed by: MmaA3
80. SAM + a trans-delta18-37-methoxy-20,38-dimethyl-C58:1-[acp] => SAH + H+ + a trans-methoxy-C60-meroacyl-[acp]
   catalysed by: CmaA2
81. H2O + a trans-methoxy-C60-meroacyl-[acp] + ATP => a trans-methoxy-C60-meroacyl-adenylate + diphosphate + acyl-carrier protein
   catalysed by: FadD32
82. NADH + H+ + a (2E)-docos-2-enoyl-[acp] => a behenoyl-[acp] + NAD+
   catalysed by: Fas
83. a behenoyl-[acp] + H+ + malonyl-CoA => a 3-oxotetracosanoyl-[acp] + coenzyme A + CO2
   catalysed by: Fas
84. NADPH + a 3-oxotetracosanoyl-[acp] + H+ => a (3R)-3-hydroxytetracosanoyl-[acp] + NADP+
   catalysed by: Fas
85. a (3R)-3-hydroxytetracosanoyl-[acp] => H2O + a trans-tetracos-2-enoyl-[acp]
   catalysed by: Fas
86. a trans-tetracos-2-enoyl-[acp] + NADH + H+ => NAD+ + a lignoceroyl-[acp]
   catalysed by: Fas
87. H+ + malonyl-CoA + a lignoceroyl-[acp] => coenzyme A + CO2 + a 3-oxohexacosanoyl-[acp]
   catalysed by: Fas
88. NADPH + H+ + a 3-oxohexacosanoyl-[acp] => NADP+ + a (3R)-3-hydroxyhexacosanoyl-[acp]
   catalysed by: Fas
89. a (3R)-3-hydroxyhexacosanoyl-[acp] => H2O + a trans-hexacos-2-enoyl-[acp]
   catalysed by: Fas
90. NADH + H+ + a trans-hexacos-2-enoyl-[acp] => a cerotoyl-[acp] + NAD+
   catalysed by: Fas
91. a cerotoyl-[acp] + coenzyme A => acyl-carrier protein + cerotoyl-CoA
   catalysed by: Fas
92. ATP + cerotoyl-CoA + hydrogencarbonate => H+ + 2-carboxy-cerotoyl-CoA + phosphate + ADP
   catalysed by: AccD5; AccD4
93. 6-O-mycolyl-β-D-mannopyranosyl-1-phosphoheptaprenol + α,α-trehalose 6-phosphate => 6-O-α-mycolyl-trehalose 6-phosphate + D-mannopyranosyl-1-phosphoheptaprenol
   catalysed by: LpqX
94. α,α-trehalose 6-phosphate + 6-O-trans-keto-mycolyl-β-D-mannopyranosyl-1-phosphoheptaprenol => D-mannopyranosyl-1-phosphoheptaprenol + 6-O-trans-keto-mycolyl-trehalose 6-phosphate
   catalysed by: LpqX
95. 6-O-cis-methoxy-mycolyl-β-D-mannopyranosyl-1-phosphoheptaprenol + α,α-trehalose 6-phosphate => 6-O-cis-methoxy-mycolyl-trehalose 6-phosphate + D-mannopyranosyl-1-phosphoheptaprenol
   catalysed by: LpqX
96. D-mannopyranosyl-1-phosphoheptaprenol + a C86-trans-methoxy-mycolate-[pks13] => polyketide synthase PKS13 + 6-O-trans-methoxy-mycolyl-β-D-mannopyranosyl-1-phosphoheptaprenol
   catalysed by: Rv3802c
97. α,α-trehalose 6-phosphate + 6-O-trans-methoxy-mycolyl-β-D-mannopyranosyl-1-phosphoheptaprenol => 6-O-trans-methoxy-mycolyl-trehalose 6-phosphate + D-mannopyranosyl-1-phosphoheptaprenol
   catalysed by: LpqX
98. D-mannopyranosyl-1-phosphoheptaprenol + a C85-cis-methoxy-mycolate-[pks13] => polyketide synthase PKS13 + 6-O-cis-methoxy-mycolyl-β-D-mannopyranosyl-1-phosphoheptaprenol
   catalysed by: Rv3802c
99. polyketide synthase PKS13 + a trans-methoxy-C60-meroacyl-adenylate + 2-carboxy-cerotoyl-CoA => CO2 + coenzyme A + a 3-oxo-C86-trans-methoxy-mycolate-[pks13] + AMP
   catalysed by: Pks13
100. a 3-oxo-C86-trans-methoxy-mycolate-[pks13] + A(H2) => a C86-trans-methoxy-mycolate-[pks13] + A
   catalysed by: Rv2509
101. a cis,cis-delta19-37-C56:2-[acp] + H+ + a malonyl-[acp] => CO2 + a cis,cis-delta21,39-3-oxo-C58:2-[acp] + acyl-carrier protein
   catalysed by: KasB
102. a cis,cis-delta21,39-3-oxo-C58:2-[acp] + NADPH + H+ => NADP+ + a cis,cis-delta21,39-3-hydroxyC58:2-[acp]
   catalysed by: FabG1
103. a cis,cis-delta21,39-3-hydroxyC58:2-[acp] => a trans-delta2-cis,cis-delta21,39-C58:3-[acp] + H2O
   catalysed by: hadBC (HadC, HadB)
104. NADH + H+ + a trans-delta2-cis,cis-delta21,39-C58:3-[acp] => NAD+ + a cis,cis-delta21,39-C58:2-[acp]
   catalysed by: InhA
105. a cis,cis-delta21,39-C58:2-[acp] + SAM + H2O => a cis-delta21-39-hydroxy-40-methyl-C59:1-[acp] + SAH + H+
   catalysed by: MmaA4
106. a trans-delta2-cis-delta15-C34:2-[acp] => a cis,cis-delta3,15-C34:2-[acp]
   catalysed by: EchA10; EchA11
107. a cis,cis-delta3,15-C34:2-[acp] + a malonyl-[acp] + H+ => acyl-carrier protein + CO2 + a cis,cis-delta5,17-3-oxo-C36:2-[acp]
   catalysed by: KasB
108. NADPH + a cis,cis-delta5,17-3-oxo-C36:2-[acp] + H+ => NADP+ + a cis,cis-delta5,17-3-hydroxyC36:2[acp]
   catalysed by: FabG1
109. a cis,cis-delta5,17-3-hydroxyC36:2[acp] => a trans-delta2-cis,cis-5,17-C36:3-[acp] + H2O
   catalysed by: hadAB (HadA, HadB)
110. NADH + H+ + a trans-delta2-cis,cis-5,17-C36:3-[acp] => a cis,cis-delta5,17-C36:2-[acp] + NAD+
   catalysed by: InhA
111. a cis,cis-delta5,17-C36:2-[acp] + H+ + a malonyl-[acp] => a cis,cis-delta7,19-3-oxo-C38:2-[acp] + acyl-carrier protein + CO2
   catalysed by: KasB
112. a cis,cis-delta7,19-3-oxo-C38:2-[acp] + H+ + NADPH => a cis,cis-delta7,19-3-hydroxyC38:2-[acp] + NADP+
   catalysed by: FabG1
113. a cis,cis-delta7,19-3-hydroxyC38:2-[acp] => a trans-delta2-cis-cis-delta7-19-C38:3-[acp] + H2O
   catalysed by: hadAB (HadA, HadB)
114. NADH + H+ + a trans-delta2-cis-cis-delta7-19-C38:3-[acp] => a cis,cis-delta7,19-C38:2-[acp] + NAD+
   catalysed by: InhA
115. a cis,cis-delta7,19-C38:2-[acp] + H+ + a malonyl-[acp] => CO2 + acyl-carrier protein + a cis,cis-delta9,21-3-oxo-C40:2-[acp]
   catalysed by: KasB
116. H+ + NADPH + a cis,cis-delta9,21-3-oxo-C40:2-[acp] => NADP+ + a cis,cis-delta9,21-3-hydroxyC40:2-[acp]
   catalysed by: FabG1
117. a cis,cis-delta9,21-3-hydroxyC40:2-[acp] => a trans-delta2-cis,cis-9,21-C40:3-[acp] + H2O
   catalysed by: hadAB (HadA, HadB)
118. a trans-delta2-cis,cis-9,21-C40:3-[acp] + NADH + H+ => a cis,cis-delta9,21-C40:2-[acp] + NAD+
   catalysed by: InhA
119. a malonyl-[acp] + a cis,cis-delta9,21-C40:2-[acp] + H+ => a cis,cis-delta11,23-3-oxo-C42:2-[acp] + acyl-carrier protein + CO2
   catalysed by: KasB
120. NADPH + a cis,cis-delta11,23-3-oxo-C42:2-[acp] + H+ => a cis,cis-delta11,23-3-hydroxyC42:2-[acp] + NADP+
   catalysed by: FabG1
121. a cis,cis-delta11,23-3-hydroxyC42:2-[acp] => H2O + a trans-delta2-cis,cis-delta11,23-C42:3-[acp]
   catalysed by: hadAB (HadA, HadB)
122. a trans-delta2-cis,cis-delta11,23-C42:3-[acp] + H+ + NADH => a cis,cis-delta11,23-C42:2-[acp] + NAD+
   catalysed by: InhA
123. a cis,cis-delta11,23-C42:2-[acp] + a malonyl-[acp] + H+ => a cis,cis-delta13,25-3-oxo-C44:2-[acp] + acyl-carrier protein + CO2
   catalysed by: KasB
124. a cis,cis-delta13,25-3-oxo-C44:2-[acp] + NADPH + H+ => NADP+ + a cis,cis-delta13,25-3-hydroxyC44:2-[acp]
   catalysed by: FabG1
125. a cis,cis-delta13,25-3-hydroxyC44:2-[acp] => H2O + a trans-delta2-cis,cis-delta13,25-C44:3-[acp]
   catalysed by: hadAB (HadA, HadB)
126. H+ + NADH + a trans-delta2-cis,cis-delta13,25-C44:3-[acp] => a cis,cis-delta13,25-C44:2-[acp] + NAD+
   catalysed by: InhA
127. a cis,cis-delta13,25-C44:2-[acp] + H+ + a malonyl-[acp] => acyl-carrier protein + CO2 + a cis,cis-delta15,27-3-oxo-C46:2-[acp]
   catalysed by: KasB
128. a cis,cis-delta15,27-3-oxo-C46:2-[acp] + NADPH + H+ => a cis,cis-delta15,27-3-hydroxyC46:2-[acp] + NADP+
   catalysed by: FabG1
129. a cis,cis-delta15,27-3-hydroxyC46:2-[acp] => a trans-delta2-cis,cis-delta15,27-C46:3-[acp] + H2O
   catalysed by: hadBC (HadC, HadB)
130. a trans-delta2-cis,cis-delta15,27-C46:3-[acp] + H+ + NADH => a cis,cis-delta15,27-C46:2-[acp] + NAD+
   catalysed by: InhA
131. a malonyl-[acp] + a cis,cis-delta15,27-C46:2-[acp] + H+ => a cis,cis-delta17,29-3-oxo-C48:2-[acp] + CO2 + acyl-carrier protein
   catalysed by: KasB
132. NADPH + a cis,cis-delta17,29-3-oxo-C48:2-[acp] + H+ => a cis,cis-delta17,29-3-hydroxyC48:2-[acp] + NADP+
   catalysed by: FabG1
133. a cis,cis-delta17,29-3-hydroxyC48:2-[acp] => a trans-delta2-cis,cis-delta17,29-C48:3-[acp] + H2O
   catalysed by: hadBC (HadC, HadB)
134. H+ + NADH + a trans-delta2-cis,cis-delta17,29-C48:3-[acp] => NAD+ + a cis,cis-delta17,29-C48:2-[acp]
   catalysed by: InhA
135. a cis,cis-delta17,29-C48:2-[acp] + a malonyl-[acp] + H+ => acyl-carrier protein + CO2 + a cis,cis-delta19,31-3-oxo-C50:2-[acp]
   catalysed by: KasB
136. a cis,cis-delta19,31-3-oxo-C50:2-[acp] + H+ + NADPH => a cis,cis-delta19,31-3-hydroxyC50:2-[acp] + NADP+
   catalysed by: FabG1
137. a cis,cis-delta19,31-3-hydroxyC50:2-[acp] => a trans-delta2-cis,cis-delta19,31-C50:3-[acp] + H2O
   catalysed by: hadBC (HadC, HadB)
138. H+ + a trans-delta2-cis,cis-delta19,31-C50:3-[acp] + NADH => NAD+ + a cis,cis-delta19,31-C50:2-[acp]
   catalysed by: InhA
139. a cis,cis-delta19,31-C50:2-[acp] + 2 SAM => 2 SAH + 2 H+ + a C52-α-meroacyl-[acp]
   catalysed by: MmaA2; PcaA
140. a C52-α-meroacyl-[acp] + ATP + H2O => diphosphate + a C52-α-meroacyl-adenylate + acyl-carrier protein
   catalysed by: FadD32
141. 2-carboxy-cerotoyl-CoA + a C52-α-meroacyl-adenylate + polyketide synthase PKS13 => a 3-oxo-C78-α-mycolate-[pks13] + AMP + CO2 + coenzyme A
   catalysed by: Pks13
142. A(H2) + a 3-oxo-C78-α-mycolate-[pks13] => A + a C78-α-mycolate-[pks13]
   catalysed by: Rv2509
143. A + a cis-delta21-39-hydroxy-40-methyl-C59:1-[acp] => a cis-delta21-39-oxo-40-methyl-C59:1-[acp] + A(H2)
   catalysed by: Rv0161
144. SAM + a cis-delta19-37-hydroxy-38-methyl-C57:1-[acp] => a cis-delta19-37-methoxy-38-methyl-C57:1-[acp] + SAH + H+
   catalysed by: MmaA3
145. SAM + a cis-delta19-37-methoxy-38-methyl-C57:1-[acp] => a cis-methoxy-C59-meroacyl-[acp] + H+ + SAH
   catalysed by: MmaA2
146. a cis-methoxy-C59-meroacyl-[acp] + H2O + ATP => diphosphate + acyl-carrier protein + a cis-methoxy-C59-meroacyl-adenylate
   catalysed by: FadD32
147. 2-carboxy-cerotoyl-CoA + a cis-methoxy-C59-meroacyl-adenylate + polyketide synthase PKS13 => coenzyme A + CO2 + AMP + a 3-oxo-C85-cis-methoxy-mycolate-[pks13]
   catalysed by: Pks13
148. a 3-oxo-C85-cis-methoxy-mycolate-[pks13] + A(H2) => A + a C85-cis-methoxy-mycolate-[pks13]
   catalysed by: Rv2509
149. a cis-delta21-39-hydroxy-40-methyl-C59:1-[acp] + SAM => a trans-delta20-39-hydroxy-40-methyl-C60:1-[acp] + SAH + H+
   catalysed by: MmaA1
150. a trans-delta20-39-hydroxy-40-methyl-C60:1-[acp] + A => A(H2) + a trans-delta20-39-oxo-40-methyl-C60:1-[acp]
   catalysed by: Rv0161
151. a 3-oxo-C87-trans-keto-mycolate-[pks13] + A(H2) => A + a C87-trans-keto-mycolate-[pks13]
   catalysed by: Rv2509
152. D-mannopyranosyl-1-phosphoheptaprenol + a C87-trans-keto-mycolate-[pks13] => 6-O-trans-keto-mycolyl-β-D-mannopyranosyl-1-phosphoheptaprenol + polyketide synthase PKS13
   catalysed by: Rv3802c
153. a cis-delta21-39-oxo-40-methyl-C59:1-[acp] + SAM => a cis-keto-C60-meroacyl-[acp] + SAH + H+
   catalysed by: MmaA2
154. H2O + a cis-keto-C60-meroacyl-[acp] + ATP => acyl-carrier protein + a cis-keto-C60-meroacyl-adenylate + diphosphate
   catalysed by: FadD32
155. a cis-keto-C60-meroacyl-adenylate + 2-carboxy-cerotoyl-CoA + polyketide synthase PKS13 => AMP + CO2 + coenzyme A + a 3-oxo-C86-cis-keto-mycolate-[pks13]
   catalysed by: Pks13
156. A(H2) + a 3-oxo-C86-cis-keto-mycolate-[pks13] => A + a C86-cis-keto-mycolate-[pks13]
   catalysed by: Rv2509
157. a C86-cis-keto-mycolate-[pks13] + D-mannopyranosyl-1-phosphoheptaprenol => 6-O-cis-keto-mycolyl-β-D-mannopyranosyl-1-phosphoheptaprenol + polyketide synthase PKS13
   catalysed by: Rv3802c
158. 6-O-cis-keto-mycolyl-β-D-mannopyranosyl-1-phosphoheptaprenol + α,α-trehalose 6-phosphate => 6-O-cis-keto-mycolyl-trehalose 6-phosphate + D-mannopyranosyl-1-phosphoheptaprenol
   catalysed by: LpqX
159. a C78-α-mycolate-[pks13] + D-mannopyranosyl-1-phosphoheptaprenol => polyketide synthase PKS13 + 6-O-mycolyl-β-D-mannopyranosyl-1-phosphoheptaprenol
   catalysed by: Rv3802c
160. a trans-delta20-39-oxo-40-methyl-C60:1-[acp] => a trans-keto-C61-meroacyl-[acp]
   catalysed by: CmaA2
161. ATP + a trans-keto-C61-meroacyl-[acp] + H2O => acyl-carrier protein + diphosphate + a trans-keto-C61-meroacyl-adenylate
   catalysed by: FadD32
162. a trans-keto-C61-meroacyl-adenylate + 2-carboxy-cerotoyl-CoA + polyketide synthase PKS13 => AMP + coenzyme A + CO2 + a 3-oxo-C87-trans-keto-mycolate-[pks13]
   catalysed by: Pks13
163. H2O + 6-O-cis-keto-mycolyl-trehalose 6-phosphate => phosphate + trehalose-cis-keto-mono-mycolate
   catalysed by: Rv2006; Rv3400
164. a mycobacterial arabinogalactan + trehalose-cis-keto-mono-mycolate => arabinogalactan-cis-keto-mycolate + α,α-trehalose
   catalysed by: FbpC; FbpA; FbpB
165. trehalose-cis-keto-mono-mycolate + ATP + H2O => trehalose-cis-keto-mono-mycolate [periplasmic space] + H+ + phosphate + ADP
   catalysed by: Rv1273c
166. H2O + 6-O-trans-methoxy-mycolyl-trehalose 6-phosphate => trehalose-trans-methoxy-mono-mycolate + phosphate
   catalysed by: Rv2006; Rv3400
167. a mycobacterial arabinogalactan + trehalose-trans-methoxy-mono-mycolate => α,α-trehalose + arabinogalactan-trans-methoxy-mycolate
   catalysed by: FbpC; FbpA; FbpB
168. ATP + H2O + trehalose-trans-methoxy-mono-mycolate => phosphate + ADP + H+ + trehalose-trans-methoxy-mono-mycolate [periplasmic space]
   catalysed by: Rv1273c
169. 6-O-α-mycolyl-trehalose 6-phosphate + H2O => α, α'-trehalose 6-α-mycolate + phosphate
   catalysed by: Rv3400; Rv2006
170. H2O + α, α'-trehalose 6-α-mycolate + ATP => H+ + ADP + phosphate + α, α'-trehalose 6-α-mycolate [periplasmic space]
   catalysed by: Rv1273c
171. 6-O-trans-keto-mycolyl-trehalose 6-phosphate + H2O => phosphate + trehalose-trans-keto-mono-mycolate
   catalysed by: Rv2006; Rv3400
172. trehalose-trans-keto-mono-mycolate + ATP + H2O => H+ + trehalose-trans-keto-mono-mycolate [periplasmic space] + ADP + phosphate
   catalysed by: Rv1273c
173. a mycobacterial arabinogalactan + α, α'-trehalose 6-α-mycolate => a mycolyl-arabinogalactan-peptidoglycan complex + α,α-trehalose
   catalysed by: FbpC; FbpA; FbpB
174. 6-O-cis-methoxy-mycolyl-trehalose 6-phosphate + H2O => phosphate + trehalose-cis-methoxy-mono-mycolate
   catalysed by: Rv3400; Rv2006
175. trehalose-cis-methoxy-mono-mycolate + a mycobacterial arabinogalactan => arabinogalactan-cis-methoxy-mycolate + α,α-trehalose
   catalysed by: FbpB; FbpA; FbpC
176. trehalose-cis-methoxy-mono-mycolate + ATP + H2O => phosphate + ADP + H+ + trehalose-cis-methoxy-mono-mycolate [periplasmic space]
   catalysed by: Rv1273c
177. a mycobacterial arabinogalactan + trehalose-trans-keto-mono-mycolate => arabinogalactan-trans-keto-mycolate + α,α-trehalose
   catalysed by: FbpB; FbpC; FbpA
178. 2 trehalose-trans-keto-mono-mycolate => α,α-trehalose + trehalose-trans-keto-di-mycolate
   catalysed by: FbpB; FbpA; FbpC
179. 2 trehalose-cis-methoxy-mono-mycolate [periplasmic space] => α,α-trehalose [periplasmic space] + trehalose-cis-methoxy-di-mycolate [periplasmic space]
   catalysed by: FbpC; FbpA; FbpB
180. 2 trehalose-cis-keto-mono-mycolate [periplasmic space] => α,α-trehalose [periplasmic space] + trehalose-cis-keto-di-mycolate [periplasmic space]
   catalysed by: FbpB; FbpC; FbpA
181. 2 α, α'-trehalose 6-α-mycolate => α, α'-trehalose 6,6'-bismycolate + α,α-trehalose
   catalysed by: FbpA; trehalose O-mycolyltransferase; FbpC; FbpB
182. 2 trehalose-trans-methoxy-mono-mycolate [periplasmic space] => α,α-trehalose [periplasmic space] + trehalose-trans-methoxy-di-mycolate [periplasmic space]
   catalysed by: FbpA; FbpC; FbpB

Identifier: PWYG-321
